Drug: Regorafenib (USAN/INN)
KEGG drug D10138
Also called: Stivarga (TN)

Properties:
Formula: C21H15ClF4N4O3
Exact mass: 482.0769
Mol weight: 482.81

Efficacy:
Antineoplastic, Receptor tyrosine kinase inhibitor

Targets:
VEGFR1 (FLT1)
VEGFR2 (KDR)
VEGFR3 (FLT4)
TEK (TIE2, CD202)
PDGFRB
FGFR1 (CD331)
KIT (CD117)
RET
RAF1
BRAF

Pathways of the targets:
MAPK signaling pathway (hsa04010)
VEGF signaling pathway (hsa04370)
Pathways in cancer (hsa05200)
Colorectal cancer (hsa05210)
Hepatocellular carcinoma (hsa05225)

Metabolism:
Enzyme: CYP3A4, UGT1A9
Transporter: ABCB1, ABCG2

Class:
Antineoplastic
DG01918  Tyrosine kinase inhibitor
DG01917  Receptor tyrosine kinase inhibitor
Metabolizing enzyme substrate
DG01633  CYP3A/CYP3A4 substrate
DG02913  CYP3A4 substrate
DG02924  UGT substrate
DG03188  UGT1A9 substrate
Transporter substrate
DG01665  ABCB1 substrate
DG01913  ABCG2 substrate

Classification:
Anatomical Therapeutic Chemical (ATC) classification > L ANTINEOPLASTIC AND IMMUNOMODULATING AGENTS > L01 ANTINEOPLASTIC AGENTS > L01E PROTEIN KINASE INHIBITORS > L01EX Other protein kinase inhibitors > L01EX05 Regorafenib
Drug groups > Antineoplastic > DG01918  Tyrosine kinase inhibitor > DG01917  Receptor tyrosine kinase inhibitor > DG00720  Regorafenib
Drug groups > Metabolizing enzyme substrate > DG01633  CYP3A/CYP3A4 substrate > DG02913  CYP3A4 substrate > DG00720  Regorafenib
Drug groups > Metabolizing enzyme substrate > DG02924  UGT substrate > DG03188  UGT1A9 substrate > DG00720  Regorafenib
Drug groups > Transporter substrate > DG01665  ABCB1 substrate > DG00720  Regorafenib
Drug groups > Transporter substrate > DG01913  ABCG2 substrate > DG00720  Regorafenib
Target-based classification of drugs > Protein kinases > Serine/threonine kinases > TKL group > BRAF
Target-based classification of drugs > Protein kinases > Serine/threonine kinases > TKL group > RAF1
Target-based classification of drugs > Protein kinases > Receptor tyrosine kinases (RTK) > PDGFR family > PDGFRB
Target-based classification of drugs > Protein kinases > Receptor tyrosine kinases (RTK) > PDGFR family > KIT (CD117)
Target-based classification of drugs > Protein kinases > Receptor tyrosine kinases (RTK) > FGFR family > FGFR1 (CD331)
Target-based classification of drugs > Protein kinases > Receptor tyrosine kinases (RTK) > VEGFR family > VEGFR1 (FLT1)
Target-based classification of drugs > Protein kinases > Receptor tyrosine kinases (RTK) > VEGFR family > VEGFR2 (KDR)
Target-based classification of drugs > Protein kinases > Receptor tyrosine kinases (RTK) > VEGFR family > VEGFR3 (FLT4)
Target-based classification of drugs > Protein kinases > Receptor tyrosine kinases (RTK) > TIE family > TEK (TIE2, CD202)
Target-based classification of drugs > Protein kinases > Receptor tyrosine kinases (RTK) > RET family > RET
Drug metabolizing enzymes and transporters [br08309.html] > Drug metabolizing enzymes
Drug metabolizing enzymes and transporters [br08309.html] > Drug transporters

Comment:
ATC code: L01EX05
Chemical structure group: DG00720
Product (DG00720): D10137<JP/US>

Cross-references:
CAS: 755037-03-7
PubChem: 135626856
LigandBox: D10138
